Drug: Sulfamethoxypyridazine (INN)
KEGG drug D02439
Also called: Lederkyn (TN)

## Properties
Formula: C11H12N4O3S
Exact mass: 280.0630
Mol weight: 280.31

## Efficacy
Antibacterial, Folic acid biosynthesis inhibitor

## Targets
dihydropteroate synthase

## Pathways of the targets
Folate biosynthesis (ko00790)

## Class
Antibacterial
DG01787  Sulfonamide antibacterial
DG01786  Long-acting sulfonamide

## Classification
Anatomical Therapeutic Chemical (ATC) classification > J ANTIINFECTIVES FOR SYSTEMIC USE > J01 ANTIBACTERIALS FOR SYSTEMIC USE > J01E SULFONAMIDES AND TRIMETHOPRIM > J01ED Long-acting sulfonamides > J01ED05 Sulfamethoxypyridazine
Drug groups > Antibacterial > DG01787  Sulfonamide antibacterial > DG01786  Long-acting sulfonamide > DG00601  Sulfamethoxypyridazine
Antimicrobials > Antibacterials > Folic acid biosynthesis inhibitor > Long-acting sulfonamide

## Comment
ATC code: J01ED05
Chemical structure group: DG00601

## Cross-references
CAS: 80-35-3
PubChem: 7849497
LigandBox: D02439
NIKKAJI: J9.115D
